One subsystem of Sco-GEM, a genome-scale metabolic model of Streptomyces coelicolor A3(2): 3 reactions and 3 genes.
The model file names no subsystems; reactions are grouped by the subsystem or pathway that their identifiers have in BiGG, VMH, KEGG or MetaCyc, so a group may be only a fragment of its pathway.

1. L-histidine Nalpha-methyltransferase, EC 2.1.1.44
   3 S-Adenosyl-L-methionine + L-Histidine => 3 S-Adenosyl-L-homocysteine + 3 H+ + hercynine  (cytoplasm)
   Genes: G_SCO0913
   MetaNetX MNXR106850

2. hercynine oxygenase (gamma-glutamyl-hercynylcysteine sulfoxide-forming), EC 1.14.99.50
   gamma-L-glutamyl-L-cysteine + hercynine + O2 => gamma-L-glutamyl-S-(hercyn-2-yl)-L-cysteineS-oxide + H2O  (cytoplasm)
   Genes: G_SCO0911
   MetaNetX MNXR114317

3. gamma-glutamyl-hercynylcysteine sulfoxide hydrolase, EC 3.5.1.118
   gamma-L-glutamyl-S-(hercyn-2-yl)-L-cysteineS-oxide + H2O => L-Glutamate + S-(hercyn-2-yl)-L-cysteineS-oxide  (cytoplasm)
   Genes: G_SCO0912
   MetaNetX MNXR114325

Subsystem: ergothioneine biosynthesis I (bacteria)